Organisms with evidence: Pseudoselenomonas ruminantium, Escherichia coli str. K-12 substr. MG1655, Aliivibrio salmonicida LFI1238, Streptomyces coelicolor A3(2), Streptomyces pilosus, Pseudomonas aeruginosa, Pseudomonas putida, Pseudomonas putida KT2440
Source: MetaCyc

Reaction steps:
1. L-lysine + H+ => cadaverine + CO2 (EC 4.1.1.18)
   enzyme: L-lysine decarboxylase, gene not recorded; cofactors: pyridoxal 5'-phosphate; activated by Fe2+
   enzyme: L-lysine decarboxylase [Selenomonas ruminantium], encoded by ldc (O50657); inhibited by DL -α-difluoromethyllysine (competitive), difluoromethylornithine (competitive)
   enzyme: lysine decarboxylase [Escherichia coli], encoded by ldcC (b0186); cofactors: pyridoxal 5'-phosphate; inhibited by pppGpp, ppGpp, putrescine, spermidine; located in cytosol
   enzyme: L-lysine decarboxylase [Aliivibrio salmonicida], encoded by bibA (B6EP92)
   enzyme: L-lysine decarboxylase, gene not recorded
   enzyme: L-lysine decarboxylase [Streptomyces coelicolor], encoded by desA (Q9L072); cofactors: pyridoxal 5'-phosphate
   enzyme: L-lysine decarboxylase, gene not recorded; cofactors: pyridoxal 5'-phosphate
   enzyme: lysine decarboxylase [Escherichia coli], encoded by cadA (b4131); cofactors: pyridoxal 5'-phosphate; inhibited by ppGpp, 6-aminohexanoate (competitive); located in cytosol
   enzyme: lysine decarboxylase [Streptomyces pilosus], encoded by desA
2. cadaverine + 2-oxoglutarate <=> 5-aminopentanal + L-glutamate (EC 2.6.1.82)
   enzyme: cadaverine aminotransferase [Escherichia coli], encoded by patA (b3073); cofactors: pyridoxal 5'-phosphate; located in cytosol
3. 5-aminopentanal + NAD+ + H2O => 5-aminopentanoate + NADH + 2 H+ (EC 1.2.1.19)
   enzyme: 5-aminopentanal dehydrogenase [Escherichia coli], encoded by patD (b1444); located in cytosol
4. 5-aminopentanoate + 2-oxoglutarate <=> L-glutamate + glutarate semialdehyde (EC 2.6.1.48)
   enzyme: 5-aminovalerate transaminase, gene not recorded
   enzyme: 5-aminovalerate aminotransferase [Pseudomonas aeruginosa], encoded by davT (PA0266); cofactors: pyridoxal 5'-phosphate
   enzyme: 5-aminovalerate transaminase [Escherichia coli], encoded by gabT (b2662); cofactors: pyridoxal 5'-phosphate; located in cytosol
   enzyme: 5-aminovalerate aminotransferase [Escherichia coli], encoded by puuE (b1302); cofactors: pyridoxal 5'-phosphate; located in cytosol
   enzyme: 5-aminovalerate transaminase [Pseudomonas putida], encoded by davT
5. glutarate semialdehyde + NADP+ + H2O => glutarate + NADPH + 2 H+ (EC 1.2.1.20)
   enzyme: glutarate semialdehyde dehydrogenase, gene not recorded
   enzyme: glutarate-semialdehyde dehydrogenase [Escherichia coli], encoded by gabD (b2661), sad (b1525); located in cytosol
   enzyme: glutarate semialdehyde dehydrogenase [Pseudomonas aeruginosa], encoded by davD (PA0265)
   enzyme: glutarate-semialdehyde dehydrogenase [Pseudomonas putida], encoded by davD
6. glutarate + 2-oxoglutarate + oxygen => (S)-2-hydroxyglutarate + succinate + CO2 (EC 1.14.11.64)
   enzyme: glutarate hydroxylase [Escherichia coli], encoded by glaH (b2659); located in cytosol
   enzyme: glutarate dioxygenase [Pseudomonas putida], encoded by csiD (PP_2909); cofactors: Fe2+; located in cytosol
7. (S)-2-hydroxyglutarate + an electron-transfer quinone => 2-oxoglutarate + an electron-transfer quinol (EC 1.1.5.13)
   enzyme: L-2-hydroxyglutarate dehydrogenase [Escherichia coli], encoded by lhgD (b2660); cofactors: FAD; located in inner membrane (sensu Gram-negative Bacteria), cytosol

Genes (16): ldc, ldcC, bibA, desA, cadA, patA, patD, davT, gabT, puuE, gabD, sad, davD, glaH, csiD, lhgD

Pathway name: L-lysine degradation I

Identifier: PWY0-461
Pathway class: L-lysine Degradation
Part of: superpathway of L-lysine degradation
Expected taxonomic range: Bacteria
Key reactions: glutarate dioxygenase
